Pathway: peptidoglycan biosynthesis
Organism: Staphylococcus saprophyticus subsp. saprophyticus (strain ATCC 15305 / DSM 20229 / NCIMB 8711 / NCTC 7292 / S-41)

Class: Cell wall biogenesis

Member: D-alanine--D-alanine ligase, gene ddl (SSP0800), UniProt Q49Z31, EC 6.3.2.4
  2 D-alanine + ATP = D-alanyl-D-alanine + ADP + phosphate + H(+) [RHEA:11224]
  Cofactors: Mg(2+), Mn(2+)
  Location: Cytoplasm
  Evidence for the pathway: by sequence model
Member: Monofunctional glycosyltransferase, gene mgt (SSP0919), UniProt Q49YR9, EC 2.4.99.28
  [GlcNAc-(1->4)-Mur2Ac(oyl-L-Ala-gamma-D-Glu-L-Lys-D-Ala-D-Ala)](n)-di-trans,octa-cis-undecaprenyl diphosphate + beta-D-GlcNAc-(1->4)-Mur2Ac(oyl-L-Ala-gamma-D-Glu-L-Lys-D-Ala-D-Ala)-di-trans,octa-cis-undecaprenyl diphosphate = [GlcNAc-(1->4)-Mur2Ac(oyl-L-Ala-gamma-D-Glu-L-Lys-D-Ala-D-Ala)](n+1)-di-trans,octa-cis-undecaprenyl diphosphate + di-trans,octa-cis-undecaprenyl diphosphate + H(+) [RHEA:23708]
  Location: Cell membrane; Single-pass membrane protein
  Evidence for the pathway: by sequence model
Member: Phospho-N-acetylmuramoyl-pentapeptide-transferase, gene mraY (SSP1589), UniProt Q49WW4, EC 2.7.8.13
  UDP-N-acetyl-alpha-D-muramoyl-L-alanyl-gamma-D-glutamyl-L-lysyl-D-alanyl-D-alanine + di-trans,octa-cis-undecaprenyl phosphate = Mur2Ac(oyl-L-Ala-gamma-D-Glu-L-Lys-D-Ala-D-Ala)-di-trans,octa-cis-undecaprenyl diphosphate + UMP [RHEA:21920]
  Cofactors: Mg(2+)
  Location: Cell membrane; Multi-pass membrane protein
  Evidence for the pathway: by sequence model
Member: UDP-N-acetylglucosamine 1-carboxyvinyltransferase 1, gene murA1 (SSP0760), UniProt Q49Z71, EC 2.5.1.7
  phosphoenolpyruvate + UDP-N-acetyl-alpha-D-glucosamine = UDP-N-acetyl-3-O-(1-carboxyvinyl)-alpha-D-glucosamine + phosphate [RHEA:18681]
  Location: Cytoplasm
  Evidence for the pathway: by sequence model
Member: UDP-N-acetylglucosamine 1-carboxyvinyltransferase 2, gene murA2 (SSP0784), UniProt Q49Z47, EC 2.5.1.7
  phosphoenolpyruvate + UDP-N-acetyl-alpha-D-glucosamine = UDP-N-acetyl-3-O-(1-carboxyvinyl)-alpha-D-glucosamine + phosphate [RHEA:18681]
  Location: Cytoplasm
  Function: Cell wall formation. Adds enolpyruvyl to UDP-N-acetylglucosamine.
  Evidence for the pathway: by sequence model
Member: UDP-N-acetylenolpyruvoylglucosamine reductase, gene murB (SSP1978), UniProt Q49VT7, EC 1.3.1.98
  UDP-N-acetyl-alpha-D-muramate + NADP(+) = UDP-N-acetyl-3-O-(1-carboxyvinyl)-alpha-D-glucosamine + NADPH + H(+) [RHEA:12248]
  Cofactors: FAD
  Location: Cytoplasm
  Evidence for the pathway: by sequence model
Member: UDP-N-acetylmuramate--L-alanine ligase, gene murC (SSP1023), UniProt Q49YH1, EC 6.3.2.8
  UDP-N-acetyl-alpha-D-muramate + L-alanine + ATP = UDP-N-acetyl-alpha-D-muramoyl-L-alanine + ADP + phosphate + H(+) [RHEA:23372]
  Location: Cytoplasm
  Function: Cell wall formation.
  Evidence for the pathway: by sequence model
Member: UDP-N-acetylmuramoylalanine--D-glutamate ligase, gene murD (SSP1588), UniProt Q49WW5, EC 6.3.2.9
  UDP-N-acetyl-alpha-D-muramoyl-L-alanine + D-glutamate + ATP = UDP-N-acetyl-alpha-D-muramoyl-L-alanyl-D-glutamate + ADP + phosphate + H(+) [RHEA:16429]
  Location: Cytoplasm
  Evidence for the pathway: by sequence model
Member: UDP-N-acetylglucosamine--N-acetylmuramyl-(pentapeptide) pyrophosphoryl-undecaprenol N-acetylglucosamine transferase, gene murG (SSP1321), UniProt Q49XM9, EC 2.4.1.227
  Mur2Ac(oyl-L-Ala-gamma-D-Glu-L-Lys-D-Ala-D-Ala)-di-trans,octa-cis-undecaprenyl diphosphate + UDP-N-acetyl-alpha-D-glucosamine = beta-D-GlcNAc-(1->4)-Mur2Ac(oyl-L-Ala-gamma-D-Glu-L-Lys-D-Ala-D-Ala)-di-trans,octa-cis-undecaprenyl diphosphate + UDP + H(+) [RHEA:23192]
  Location: Cell membrane; Peripheral membrane protein; Cytoplasmic side
  Evidence for the pathway: by sequence model
Member: Glutamate racemase, gene murI (SSP1645), UniProt Q49WR7, EC 5.1.1.3
  L-glutamate = D-glutamate [RHEA:12813]
  Evidence for the pathway: by sequence model
Member: Peptidoglycan editing factor PgeF, gene pgeF (SSP1584), UniProt Q49WW9, EC 3.5.-.-
  Cofactors: Cu(2+), Zn(2+)
  Location: Cytoplasm
  Function: Proofreading amidase that contributes to the maintenance of cell wall composition and integrity (By similarity). It prevents the mis-incorporation of both L-serine and glycine containing precursors into the peptidoglycan (PG) sacculi (By similarity). Acts by hydrolyzing UDP-N-acetylmuramoyl-L-serine (UDP-MurNAc-L-Ser) to release L-serine and UDP-N-acetylmuramoyl-glycine (UDP-MurNAc-Gly) to release glycine, thereby preventing the mis-incorporation of these amino acids into the PG and ensuring that only the correct PG precursor, UDP-MurNAc-L-Ala, is incorporated (By similarity).
  Evidence for the pathway: by similarity
